Organism: Pseudomonas putida (strain ATCC 47054 / DSM 6125 / CFBP 8728 / NCIMB 11950 / KT2440)

Sub-pathway: L-ornithine and N-acetyl-L-glutamate from L-glutamate and N(2)-acetyl-L-ornithine (cyclic)
Step 1 of 1: Arginine biosynthesis bifunctional protein ArgJ, gene argJ (PP_1346), UniProt P59612, EC 2.3.1.35, 2.3.1.1
  N(2)-acetyl-L-ornithine + L-glutamate = N-acetyl-L-glutamate + L-ornithine [RHEA:15349]
  L-glutamate + acetyl-CoA = N-acetyl-L-glutamate + CoA + H(+) [RHEA:24292]
  Location: Cytoplasm
  Function: Catalyzes two activities which are involved in the cyclic version of arginine biosynthesis: the synthesis of N-acetylglutamate from glutamate and acetyl-CoA as the acetyl donor, and of ornithine by transacetylation between N(2)-acetylornithine and glutamate.
  Evidence for the pathway: by sequence model

Sub-pathway: N(2)-acetyl-L-ornithine from L-glutamate
Step 1 of 4: Amino-acid acetyltransferase, gene argA (PP_5185), UniProt P0A0Z9, EC 2.3.1.1
  L-glutamate + acetyl-CoA = N-acetyl-L-glutamate + CoA + H(+) [RHEA:24292]
  Location: Cytoplasm
Step 1 of 4: Arginine biosynthesis bifunctional protein ArgJ, gene argJ (PP_1346), UniProt P59612, EC 2.3.1.35, 2.3.1.1
  N(2)-acetyl-L-ornithine + L-glutamate = N-acetyl-L-glutamate + L-ornithine [RHEA:15349]
  L-glutamate + acetyl-CoA = N-acetyl-L-glutamate + CoA + H(+) [RHEA:24292]
  Location: Cytoplasm
  Evidence for the pathway: by sequence model
Step 2 of 4: Acetylglutamate kinase, gene argB (PP_5289), UniProt P59300, EC 2.7.2.8
  N-acetyl-L-glutamate + ATP = N-acetyl-L-glutamyl 5-phosphate + ADP [RHEA:14629]
  Location: Cytoplasm
  Evidence for the pathway: by sequence model
Step 3 of 4: N-acetyl-gamma-glutamyl-phosphate reductase 1, gene argC1 (PP_0432), UniProt Q88QQ6, EC 1.2.1.38
  N-acetyl-L-glutamate 5-semialdehyde + phosphate + NADP(+) = N-acetyl-L-glutamyl 5-phosphate + NADPH + H(+) [RHEA:21588]
  Location: Cytoplasm
  Evidence for the pathway: by sequence model
Step 3 of 4: N-acetyl-gamma-glutamyl-phosphate reductase 2, gene argC2 (PP_3633), UniProt P59308, EC 1.2.1.38
  N-acetyl-L-glutamate 5-semialdehyde + phosphate + NADP(+) = N-acetyl-L-glutamyl 5-phosphate + NADPH + H(+) [RHEA:21588]
  Location: Cytoplasm
  Function: Catalyzes the NADPH-dependent reduction of N-acetyl-5-glutamyl phosphate to yield N-acetyl-L-glutamate 5-semialdehyde.
  Evidence for the pathway: by sequence model
Step 4 of 4: Acetylornithine aminotransferase, gene argD (PP_4481), UniProt P59319, EC 2.6.1.11
  N(2)-acetyl-L-ornithine + 2-oxoglutarate = N-acetyl-L-glutamate 5-semialdehyde + L-glutamate [RHEA:18049]
  Cofactors: pyridoxal 5'-phosphate
  Location: Cytoplasm
  Evidence for the pathway: by sequence model

Sub-pathway: carbamoyl phosphate from bicarbonate
Step 1 of 1: Carbamoyl phosphate synthase small chain, gene carA (PP_4724), UniProt Q88DU5, EC 6.3.5.5
  hydrogencarbonate + L-glutamine + 2 ATP + H2O = carbamoyl phosphate + L-glutamate + 2 ADP + phosphate + 2 H(+) [RHEA:18633]
  L-glutamine + H2O = L-glutamate + NH4(+) [RHEA:15889]
  Function: Small subunit of the glutamine-dependent carbamoyl phosphate synthetase (CPSase). CPSase catalyzes the formation of carbamoyl phosphate from the ammonia moiety of glutamine, carbonate, and phosphate donated by ATP, constituting the first step of 2 biosynthetic pathways, one leading to arginine and/or urea and the other to pyrimidine nucleotides. The small subunit (glutamine amidotransferase) binds and cleaves glutamine to supply the large subunit with the substrate ammonia.
  Evidence for the pathway: by sequence model
Step 1 of 1: Carbamoyl phosphate synthase large chain, gene carB (PP_4723), UniProt Q88DU6, EC 6.3.4.16, 6.3.5.5
  hydrogencarbonate + L-glutamine + 2 ATP + H2O = carbamoyl phosphate + L-glutamate + 2 ADP + phosphate + 2 H(+) [RHEA:18633]
  hydrogencarbonate + NH4(+) + 2 ATP = carbamoyl phosphate + 2 ADP + phosphate + 2 H(+) [RHEA:18029]
  Cofactors: Mg(2+), Mn(2+)
  Function: Large subunit of the glutamine-dependent carbamoyl phosphate synthetase (CPSase). CPSase catalyzes the formation of carbamoyl phosphate from the ammonia moiety of glutamine, carbonate, and phosphate donated by ATP, constituting the first step of 2 biosynthetic pathways, one leading to arginine and/or urea and the other to pyrimidine nucleotides. The large subunit (synthetase) binds the substrates ammonia (free or transferred from glutamine from the small subunit), hydrogencarbonate and ATP and carries out an ATP-coupled ligase reaction, activating hydrogencarbonate by forming carboxy phosphate which reacts with ammonia to form carbamoyl phosphate.
  Evidence for the pathway: by sequence model

Sub-pathway: L-arginine from L-ornithine and carbamoyl phosphate
Step 1 of 3: Ornithine carbamoyltransferase, gene argF (PP_1079), UniProt Q88NX4, EC 2.1.3.3
  carbamoyl phosphate + L-ornithine = L-citrulline + phosphate + H(+) [RHEA:19513]
  Location: Cytoplasm
  Function: Reversibly catalyzes the transfer of the carbamoyl group from carbamoyl phosphate (CP) to the N(epsilon) atom of ornithine (ORN) to produce L-citrulline.
Step 2 of 3: Argininosuccinate synthase, gene argG (PP_1088), UniProt P59604, EC 6.3.4.5
  L-citrulline + L-aspartate + ATP = 2-(N(omega)-L-arginino)succinate + AMP + diphosphate + H(+) [RHEA:10932]
  Location: Cytoplasm
  Evidence for the pathway: by sequence model
Step 3 of 3: Argininosuccinate lyase, gene argH (PP_0184), UniProt P59618, EC 4.3.2.1
  2-(N(omega)-L-arginino)succinate = fumarate + L-arginine [RHEA:24020]
  Location: Cytoplasm
  Evidence for the pathway: by sequence model

Pathway: L-arginine biosynthesis (amino-acid biosynthesis) in Pseudomonas putida (strain ATCC 47054 / DSM 6125 / CFBP 8728 / NCIMB 11950 / KT2440).
